HOXD9
Type: protein
Organism: Homo sapiens
Identifier: P28356
Protein name: Homeobox protein Hox-D9

Curated causal relations that act on it:
1. HMGB1 (High mobility group protein B1) up-regulates the activity of HOXD9 by binding.
  Evidence (PMID 8890171; Mus musculus, NIH-3T3 cell): We show that HMG1 interacts with proteins encoded by the HOX gene family by establishing protein-protein contacts between the HMG box domains and the HOX homeodomain. The functional role of these interactions was studied using the transcriptional activity of the human HOXD9 protein as a model. HMG1 enhances, in a dose-dependent fashion, the sequence-specific DNA binding activity in vitro, and the transcriptional activation in a co-transfection assay in vivo, of the HOXD9 protein.